Ubiquinone biosynthesis in Drosophila sechellia (Fruit fly)

Class: Cofactor biosynthesis

Member: Ubiquinone biosynthesis protein COQ4 homolog, mitochondrial, gene GM24332, UniProt B4HKS2, EC 4.1.1.130
  a 4-hydroxy-3-methoxy-5-(all-trans-polyprenyl)benzoate + H(+) = a 2-methoxy-6-(all-trans-polyprenyl)phenol + CO2 [RHEA:81179]
  Cofactors: Zn(2+)
  Location: Mitochondrion inner membrane; Peripheral membrane protein; Matrix side
  Evidence for the pathway: by sequence model
